Category: Other;SLC;SLC10
Organism: Homo sapiens
Source: Almen2009, classes

Members (6):
1. SLC10A1, SLC10A2, SLC10A4, SLC10A5, SLC10A6, SLC10A7